Reaction: H+ + NADPH + L-Idose <-> NADP+ + L-Iditol (SABIO-RK)

Candida intermedia: aldehyde reductase (EC 1.1.1.21). Source: Multiple forms of xylose reductase in Candida intermedia: comparison of their functional properties using quantitative structure-activity relationships, steady-state kinetic analysis, and pH studies (PMID 14690376).
  - L-Idose + NADPH + H+ => NADP+ + L-Iditol; kcat/Km(L-Idose) 3.26e+06 M^-1 s^-1, concentration(NADPH) 0.00022 M
Cryptococcus flavus: aldehyde reductase (EC 1.1.1.21).
  - NADPH + L-Idose + H+ => NADP+ + L-Iditol; rate law Michaelis-Menten; recombinant; pH 7, 25 °C; kcat 24 s^-1, Km(L-Idose) 3.2e-06 M, kcat/Km(L-Idose) 7.5e+06 M^-1 s^-1, concentration(NADPH) 0.00022 M
Homo sapiens: aldehyde reductase (EC 1.1.1.21), AKR1B1 (P15121). Source: Aldose Reductase Differential Inhibitors in Green Tea (PMID 32640594).
  - L-Idose + H+ + NADPH => NADP+ + L-Iditol; inhibited by Epigallocatechin 3-gallate; concentration(L-Idose) 0.008 M, IC50(Epigallocatechin 3-gallate) 0.000115 M, concentration(NADPH) 0.00018 M, concentration(Enzyme) 1.9e-07 katal l^-1
  - L-Idose + NADPH + H+ => NADP+ + L-Iditol; inhibited by Gallate; IC50(Gallic acid) 0.000196 M, concentration(NADPH) 0.00018 M, concentration(Enzyme) 1.9e-07 katal l^-1, concentration(L-Idose) 0.008 M
  - H+ + L-Idose + NADPH => NADP+ + L-Iditol; inhibited by Epigallocatechin 3-gallate; rate law Mixed inhibition; recombinant; 37 °C; concentration(NADPH) 0.00018 M, Ki(Epigallocatechin 3-gallate) 0.000425 ± 6.4e-05 M, Ki(Epigallocatechin 3-gallate) 6.1e-05 ± 9e-06 M, concentration(Epigallocatechin 3-gallate) 9e-05 to 0.00044 M, concentration(L-Idose) 0 to 0.008 M, concentration(unknown compound) 1.9e-07 katal l^-1
  - L-Idose + H+ + NADPH => NADP+ + L-Iditol; inhibited by Gallate; rate law Uncompetitive inhibition; recombinant; 37 °C; concentration(unknown compound) 1.9e-07 katal l^-1, Ki(Gallate) 0.000103 ± 7e-06 M, concentration(L-Idose) 0 to 0.008 M, concentration(NADPH) 0.00018 M, concentration(Gallate) 9e-05 to 0.00044 M
  - L-Idose + NADPH + H+ => L-Iditol + NADP+; inhibited by (-)-Epigallocatechin; rate law Inhibition; recombinant; 37 °C; Ki((-)-Epigallocatechin) 0.000496 ± 3.5e-05 M, concentration(NADPH) 0.00018 M, concentration((-)-Epigallocatechin) 9e-05 to 0.00044 M, concentration(L-Idose) 0 to 0.008 M, Ki((-)-Epigallocatechin) 0.001239 ± 0.000233 M, concentration(unknown compound) 1.9e-07 katal l^-1